Reaction: melezitose (MNXM19270) [side 1] + H(+) (MNXM1) [side 1] + ADP (MNXM40333) [side 1] + phosphate (MNXM9) [side 1] = melezitose (MNXM19270) [side 2] + ATP (MNXM3) [side 1] + H2O (WATER) [side 1]
Mass and charge balanced. Transport between compartments.
Compounds:
- melezitose (MNXM19270; chebi:6731), C18H32O16, charge 0, SMILES OC[C@H]1O[C@@](CO)(O[C@H]2O[C@H](CO)[C@@H](O)[C@H](O)[C@H]2O)[C@@H](O[C@H]2O[C@H](CO)[C@@H](O)[C@H](O)[C@H]2O)[C@@H]1O
- H(+) (MNXM1; mnx:PROTON), H, charge 1, SMILES [H+]
- ADP (MNXM40333; chebi:456216), C10H12N5O10P2, charge -3, SMILES NC1=NC=NC2=C1N=CN2[C@@H]1O[C@H](COP(=O)([O-])OP(=O)([O-])[O-])[C@@H](O)[C@H]1O
- phosphate (MNXM9; chebi:43474), HO4P, charge -2, SMILES [H]OP(=O)([O-])[O-]
- ATP (MNXM3; chebi:30616), C10H12N5O13P3, charge -4, SMILES NC1=NC=NC2=C1N=CN2[C@@H]1O[C@H](COP(=O)([O-])OP(=O)([O-])OP(=O)([O-])[O-])[C@@H](O)[C@H]1O
- H2O (WATER; mnx:WATER), H2O, charge 0, SMILES [H]O[H]

The same reaction in each source database:
- ModelSEED: H2O [inside] + ATP [inside] + Melezitose [outside] = ADP [inside] + Phosphate [inside] + H+ [inside] + Melezitose [inside]

Names: ATP phosphohydrolase (disaccharide-importing); 3.6.3.18-RXN.ce.metaexp.CPD-13409_CPD-13409; oligosaccharide-transporting ATPase
EC numbers: 3.6.3.18 (Transferred entry: 7.5.2.2)
Source identifiers: ModelSEED rxn18524
MetaNetX MNXR174843
